BCAS2: innate immunity interactions
Curated in InnateDB. Organism: Homo sapiens.

SUZ12 interacts with BCAS2 (physical association). anti bait coimmunoprecipitation, epithelial cell, prostate gland, PMID 24457600; affinity chromatography technology, PMID 24457600